# bglPH-yxiE

Organism: Bacillus subtilis 168
Source: DBTBS 4.1

Genes
Genes Synonyms Direction Genome position Function COG ID
bglP sytA - 4033778..4035607 COG1263G
bglH
- 4032346..4033755 COG2723G
yxiE
- 4031797..4032243 COG0589T

Operon evidence: Northern blotting (4.0 kb transcript)
Reference: Le Coq D, et al. (1995), Kruger S & Hecker M (1995), Kruger S, et al. (1996), Yoshida K, et al. (2000), Antelmann H, et al. (2000)
Comments: Internal promoter in front of yxiE, leading to a 0.5 kb transcript. In the presence of beta-glucosides, LicT binds to the ribonucleic antiterminator (RAT) sequence just upstream of the transcriptional terminator downstream of the bglP promoter, alleviating termination at this stem-loop.

Promoters

Binding factor Regulation Location Absolute position Binding seq.(cis-element) Experimental evidence
CcpA Negative -47:+3 4035814..4035863 AAAATGAAAGCGTTGACATCTCACGAATCTAGTGCTAAAGTATACCTACA Kruger S, et al. (1996): RO DP
LicT Positive +25:+57 4035760..4035792 GGATTGTTACTGCGAAAGCAGGCAAAACCTAAA Kruger S & Hecker M (1995): RG DB
Kruger S, et al. (1996): RO DP
SigA Promoter -47:+3 4035814..4035863 AAAATGAAAGCGTTGACATCTCACGAATCTAGTGCTAAAGTATACCTACA Le Coq D, et al. (1995): PE

Terminator

Terminator sequence Absolute position Position from stop codon Free energy [kcal/mol] Downstream of
AAAAAGCGCCCTTGGGCGCTTTTTTTTATTTAGA
     >>>>>    <<<<<
4031770..4031783
14..27
-11.9
yxiE
CCTAAATGGTGCAGGTGCAGGAGGAGACTCTCGCAATCTGTGTCATTTAGGTTTTTTTAT
      >>>>>>>>>>>>>>>>>    <<<<<<<<<<<<<<<<<<
4035721..4035759
-1981..-1943
-20.6
bglP
